Naglu mouse PMID:26607664
GO-CAM causal activity model. Organism: Mus musculus.

Activities:
1. activity of Naglu [mutant phenotype: PMID 26607664]
   occurs in: retina [PMID 26607664]
   is causally upstream of or within vacuole organization [mutant phenotype: PMID 26607664]

2. activity of Naglu [mutant phenotype: PMID 26607664]
   is causally upstream of or within cone retinal bipolar cell differentiation [mutant phenotype: PMID 26607664]

3. activity of Naglu [mutant phenotype: PMID 26607664]
   is causally upstream of or within rod bipolar cell differentiation [mutant phenotype: PMID 26607664]

4. activity of Naglu [mutant phenotype: PMID 26607664]
   is causally upstream of or within microglial cell activation [mutant phenotype: PMID 26607664]

Gene products: Naglu